Threonine and Lysine Metabolism in an organism that the file does not name
Subsystem of Published model iMP429_fixed, a genome-scale metabolic model of an organism that the file does not name. It holds 11 reactions and 10 genes.
The model file names no subsystems; reactions are grouped by the subsystem or pathway that their identifiers have in BiGG, VMH, KEGG or MetaCyc, so a group may be only a fragment of its pathway.

reaction | equation | compartment | EC | gene rule | PMID
aspartate kinase | L-Aspartate + ATP(4-) ⇌ 4-Phospho-L-aspartate + ADP | cytosol | 2.7.2.4 | stu0378 | -
aspartate semialdehyde dehydrogenase | L-Aspartate 4-semialdehyde + NADP+ + phosphate ⇌ 4-Phospho-L-aspartate + H+ + NADPH | cytosol | 1.2.1.11 | stu1298 | -
diaminopimelate epimerase | LL-2,6-Diaminoheptanedioate ⇌ meso-2,6-Diaminoheptanedioate | cytosol | 5.1.1.7 | - | -
diaminopimelate decarboxylase | meso-2,6-Diaminoheptanedioate + H+ → CO2 + L-Lysine | cytosol | 4.1.1.20 | stu0252 | -
homoserine dehydrogenase NADPH | L-Homoserine + NADP+ ⇌ L-Aspartate 4-semialdehyde + H+ + NADPH | cytosol | 1.1.1.3 | stu0469 | -
dihydrodipicolinate synthase | L-Aspartate 4-semialdehyde + pyruvate → 2,3-Dihydrodipicolinate + 2 H2O + H+ | cytosol | - | stu1297 | -
dihydrodipicolinate reductase NADPH | 2,3-Dihydrodipicolinate + H+ + NADPH → NADP+ + 2,3,4,5-Tetrahydrodipicolinate | cytosol | 1.3.1.26 | stu0424 | -
tetrahydropicolinate succinylase | H2O + Succinyl-CoA + 2,3,4,5-Tetrahydrodipicolinate → CoA + N-Succinyl-2-L-amino-6-oxoheptanedioate | cytosol | 2.3.1.117 | stu1839 | -
succinyldiaminopimelate transaminase | 2-Oxoglutarate + N-Succinyl-LL-2,6-diaminoheptanedioate ⇌ L-Glutamate + N-Succinyl-2-L-amino-6-oxoheptanedioate | cytosol | 2.6.1.17 | stu0463 | -
homoserine kinase | ATP(4-) + L-Homoserine → ADP + H+ + O-Phospho-L-homoserine | cytosol | 2.7.1.39 | stu0470 | -
threonine synthase | H2O + O-Phospho-L-homoserine → phosphate + L-Threonine | cytosol | 4.2.3.1 | stu1878 | -

Genes: stu1298, stu0378, stu0252, stu0424, stu1297, stu0469, stu0470, stu0463, stu1839, stu1878